L-arabinose degradation via L-ribulose in Clavibacter michiganensis subsp. michiganensis (strain NCPPB 382)

Class: Carbohydrate degradation

Sub-pathway: D-xylulose 5-phosphate from L-arabinose (bacterial route)
Step 1 of 3: L-arabinose isomerase, gene araA (CMM_0878), UniProt A5CPB7, EC 5.3.1.4
  beta-L-arabinopyranose = L-ribulose [RHEA:14821]
  Cofactors: Mn(2+)
  Evidence for the pathway: by sequence model
